YY1P2 (Homo sapiens): relations recorded in Comparative Toxicogenomics Database

YY1P2 is affected by 2,3,7,8-tetrachlorodibenzodioxine [PMID 29704546]; N,N-diethyl-m-toluamide [PMID 28991164]; cisplatin [PMID 27392435]; fipronil [PMID 28991164].